Graphical signalling pathway of the effect of APPBP2 on NSCLC via PPM1D and SPOP.The blue lines indicate the activation of the targets according to our experiments or published researches
APPBP2 enhances non-small cell lung cancer proliferation and invasiveness through regulating PPM1D and SPOP. Huiyuan Gong, et al. EBioMedicine. 2019 Jun;44:138-149. PMC6604516, F7

Graphical signalling pathway of the effect of APPBP2 on NSCLC via PPM1D and SPOP.The blue lines indicate the activation of the targets according to our experiments or published researches. The red lines indicate the possible inhibition of targets according to our reasonable speculation. AR: androgen receptor. (For interpretation of the references to colour in this figure legend, the reader is referred to the web version of this article.)

Candidate Homo sapiens genes, from OCR of the figure and alias matching: APPBP2, PPM1D, AR, CDK4, SPOP
